One subsystem of Curated model of A. baumannii AB0057 (BioModels MODEL2406250011), a genome-scale metabolic model of Acinetobacter baumannii AB0057: 12 reactions and 11 genes.

1. 3-aminobutyryl-CoA ammonia-lyase, EC 4.3.1.14
   L-3-Aminobutyryl-CoA + H+ → crotonoyl-CoA(4-) + Ammonium  (cytoplasm)
   Genes: g.1744.peg.977

2. Lysine biosynthesis AAA pathway 2/AcetylCoA to Lysine
   N2-Acetyl-L-aminoadipyl-delta-phosphate + NADPH → N2-Acetyl-L-aminoadipate semialdehyde + NADP+ + phosphate  (cytoplasm)
   Genes: g.1744.peg.3065

3. N-acetyl-L,L-diaminopimelate deacetylase, EC 3.5.1.47
   H2O + N6-Acetyl-LL-2,6-diaminoheptanedioate ⇌ LL-2,6-Diaminoheptanedioate + acetate  (cytoplasm)
   Genes: g.1744.peg.3605 or g.1744.peg.2038 or g.1744.peg.1945

4. LL-diaminopimelate aminotransferase, EC 2.6.1.83
   LL-2,6-Diaminoheptanedioate + 2-Oxoglutarate ⇌ L-glutamate(1-) + H2O + H+ + 2,3,4,5-Tetrahydrodipicolinate  (cytoplasm)

5. Succinyldiaminopimelate transaminase, EC 2.6.1.17
   2-Oxoglutarate + N-Succinyl-LL-2,6-diaminoheptanedioate ⇌ L-glutamate(1-) + N-Succinyl-2-L-amino-6-oxoheptanedioate  (cytoplasm)
   Genes: g.1744.peg.896

6. Dihydrodipicolinate reductase (NADPH), reversible, EC 1.3.1.26
   2,3-Dihydrodipicolinate + H+ + NADPH ⇌ NADP+ + 2,3,4,5-Tetrahydrodipicolinate  (cytoplasm)

7. Tetrahydrodipicolinate succinylase, EC 2.3.1.117
   H2O + Succinyl-CoA + 2,3,4,5-Tetrahydrodipicolinate → CoA + N-Succinyl-2-L-amino-6-oxoheptanedioate  (cytoplasm)
   Genes: g.1744.peg.2733 or g.1744.peg.2733

8. Diaminopimelate epimerase, EC 5.1.1.7
   LL-2,6-Diaminoheptanedioate ⇌ meso-2,6-Diaminoheptanedioate  (cytoplasm)
   Genes: g.1744.peg.2251

9. Diaminopimelate decarboxylase, EC 4.1.1.20
   meso-2,6-Diaminoheptanedioate + H+ → CO2 + L-lysinium(1+)  (cytoplasm)
   Genes: g.1744.peg.2459

10. Lysine 2,3-aminomutase, EC 5.4.3.2
   L-lysinium(1+) ⇌ (3S)-3,6-Diaminohexanoate  (cytoplasm)
   Genes: g.1744.peg.1136

11. L-2-Amino-6-oxopimelate conversion to 2,3,4,5-Tetrahydrodipicolinate (spontaneous)
   L-2-Amino-6-oxopimelate → H2O + H+ + 2,3,4,5-Tetrahydrodipicolinate  (cytoplasm)
   Genes: unknown gene

12. Succinyl-diaminopimelate desuccinylase, EC 3.5.1.18
   H2O + N-Succinyl-LL-2,6-diaminoheptanedioate → LL-2,6-Diaminoheptanedioate + Succinate  (cytoplasm)
   Genes: g.1744.peg.2896

Subsystem: Lysine metabolism